gucy2f (ZFIN:ZDB-GENE-011128-7)
GO-CAM causal activity model. Organism: Danio rerio.

Annotated activities:
- gucy2f has guanylate cyclase activity [mutant phenotype: PMID 19221799]
- gucy2f acts causally upstream of or within photoreceptor cell outer segment organization [mutant phenotype: PMID 22378290]
- gucy2f acts causally upstream of or within visual perception [mutant phenotype: PMID 22378290]